CDK11B (cyclin dependent kinase 11B)
Homo sapiens, PhosphoSitePlus kinase-substrate dataset

Notation: residue and position, then seven residues on each side, with modifiable residues in lower case

Substrates (2):
- AR (androgen receptor): S310 TEDTAEysPFKGGYT in Androgen_recep (in vivo and in vitro)
- EIF3F (eukaryotic translation initiation factor 3 subunit F): S46 PAAAPASsSDPAAAA (in vivo and in vitro)
